CTP biosynthesis via de novo pathway in Yersinia pestis bv. Antiqua (strain Angola)

Class: Pyrimidine metabolism

Sub-pathway: CTP from UDP
Step 2 of 2: CTP synthase, gene pyrG (YpAngola_A0980), UniProt A9R1D2, EC 6.3.4.2
  UTP + L-glutamine + ATP + H2O = CTP + L-glutamate + ADP + phosphate + 2 H(+) [RHEA:26426]
  L-glutamine + H2O = L-glutamate + NH4(+) [RHEA:15889]
  UTP + NH4(+) + ATP = CTP + ADP + phosphate + 2 H(+) [RHEA:16597]
  Regulation: Allosterically activated by GTP, when glutamine is the substrate; GTP has no effect on the reaction when ammonia is the substrate. The allosteric effector GTP functions by stabilizing the protein conformation that binds the tetrahedral intermediate(s) formed during glutamine hydrolysis. Inhibited by the product CTP, via allosteric rather than competitive inhibition.
  Evidence for the pathway: by sequence model
